Reaction: NAD+ + L-Xylose <-> L-Xylono-1,5-lactone + NADH (SABIO-RK)

Microbacterium luteolum: pyridoxal 4-dehydrogenase (EC 1.1.1.107).
  - NAD+ + L-Xylose => L-Xylono-1,5-lactone + NADH; recombinant; pH 8, 30 °C; Km(L-Xylose) 0.0035 ± 0.00019 M, kcat 214 ± 1.4 s^-1, kcat/Km(L-Xylose) 6100 M^-1 s^-1, concentration(NAD+) 0.001 M